a (3R)-3-hydroxyhexanoyl-[acp domain within a fatty acid synthase] (cpd48913) in ModelSEED biochemistry

formula C20H36N3O10PR2S, charge 0; SMILES *[NH2+][C@@H](COP(=O)([O-])OCC(C)(C)[C@@H](O)C(=O)NCCC(=O)NCCSC(=O)C[C@H](O)CCC)C(*)=O

MetaCyc R-3-hydroxyhexanoyl-TYPE-I-FAS-ACPs

Consumed in:
- NADP + a (3R)-3-hydroxyhexanoyl-[acp domain within a fatty acid synthase] <=> NADPH + H+ + a 3-oxohexanoyl-[acp domain within a fatty acid synthase] (rxn57678)
- a (3R)-3-hydroxyhexanoyl-[acp domain within a fatty acid synthase] <=> H2O + a (2E)-hex-2-enoyl-[acp domain within a fatty acid synthase] (rxn57959)